Ortholog: fanconi anemia group J protein
KEGG ortholog K15362
Symbol: BRIP1, BACH1, FANCJ
EC: 5.6.2.3

Pathways
Homologous recombination (map03440)
Fanconi anemia pathway (map03460)

Diseases
Breast cancer (H00031)
Fanconi anemia (H00238)

Functional classification
KEGG Orthology (KO) > Brite Hierarchies > Protein families: genetic information processing > DNA repair and recombination proteins
Enzymes > 5. Isomerases > 5.6  Isomerases altering macromolecular conformation > 5.6.2  Enzymes altering nucleic acid conformation > 5.6.2.3  DNA 5'-3' helicase
DNA repair and recombination proteins > Eukaryotic type > DSBR (double strand breaks repair) > HR (homologous recombination) > BRCA1-B complex
DNA repair and recombination proteins > Eukaryotic type > DSBR (double strand breaks repair) > FA (Fanconi anemia) pathway > Downstream FA components

Genes in model organisms
Homo sapiens (human): BRIP1
Mus musculus (house mouse): Brip1
Caenorhabditis elegans (nematode): dog-1
Arabidopsis thaliana (thale cress): AT1G20720, AT1G20750
Rattus norvegicus (rat): Brip1
Danio rerio (zebrafish): brip1
Oryza sativa japonica (Japanese rice): 136351125

Cross-references
GO: 0043139

References
Cantor S et al. The BRCA1-associated protein BACH1 is a DNA helicase targeted by clinically relevant inactivating mutations. Proc Natl Acad Sci U S A 101:2357-62 (2004) doi:10.1073/pnas.0308717101
Bridge WL et al. The BRIP1 helicase functions independently of BRCA1 in the Fanconi anemia pathway for DNA crosslink repair. Nat Genet 37:953-7 (2005) doi:10.1038/ng1627
